MNXR156903: Exchange of LysTrpArg

Reaction: Lys-Trp-Arg (MNXM744787) [side 1] = Lys-Trp-Arg (MNXM744787) [side 2]
Mass and charge balanced. Transport between compartments.

The same reaction in each source database:
- BiGG EX_lystrparg_e (Exchange of LysTrpArg): Lysyl-Tryptophanyl-Arginine [model boundary] = Lysyl-Tryptophanyl-Arginine [extracellular]
